MNXR149018: 5-Hydroxyindoleacetaldehyde:NAD+ oxidoreductase

Reaction: (5-hydroxyindol-3-yl)acetaldehyde + NAD(+) + H2O = NADH + 2 H(+) + (5-hydroxyindol-3-yl)acetate
Mass and charge balanced.
EC numbers: 1.2.1.3 (aldehyde dehydrogenase (NAD(+)))

The same reaction in each source database:
- BiGG 5HOXINDACTOX (5-Hydroxyindoleacetaldehyde:NAD+ oxidoreductase): 2 H+ + Nicotinamide adenine dinucleotide - reduced + 5-Hydroxyindoleacetate = H2O H2O + Nicotinamide adenine dinucleotide + 5-Hydroxyindoleacetaldehyde
- BiGG 5HOXINDACTOXm (5-Hydroxyindoleacetaldehyde:NAD+ oxidoreductase (mito)): 2 H+ + Nicotinamide adenine dinucleotide - reduced + 5-Hydroxyindoleacetate = H2O H2O + Nicotinamide adenine dinucleotide + 5-Hydroxyindoleacetaldehyde
- KEGG R04903 (5-hydroxyindoleacetaldehyde:NAD+ oxidoreductase): 5-Hydroxyindoleacetaldehyde + NAD+ + H2O <=> 5-Hydroxyindoleacetate + H+ + NADH
- MetaCyc RXN-10780: 5-hydroxyindole acetaldehyde + NAD+ + H2O => 5-hydroxyindole acetate + NADH + 2 H+
- Rhea 31215: (5-hydroxyindol-3-yl)acetaldehyde + NAD(+) + H2O = (5-hydroxyindol-3-yl)acetate + NADH + 2 H(+)
- SABIO-RK 4543: NAD+ + H2O + 5-Hydroxyindoleacetaldehyde = NADH + H+ + 5-Hydroxyindoleacetate
- ModelSEED rxn03354 (5-Hydroxyindoleacetaldehyde:NAD+ oxidoreductase; 5-hydroxyindole acetaldehyde dehydrogenase; R04903): H2O + NAD + 5-Hydroxyindoleacetaldehyde = NADH + 2 H+ + 5-Hydroxyindoleacetate
- ModelSEED rxn21116 (5-hydroxyindole acetaldehyde dehydrogenase; 5-Hydroxyindoleacetaldehyde:NAD+ oxidoreductase; RXN-10780.m): H2O + NAD + 5-Hydroxyindoleacetaldehyde = NADH + 2 H+ + 5-Hydroxyindoleacetate
- ModelSEED rxn33432 (5-Hydroxyindoleacetaldehyde:NAD+ oxidoreductase; 5-hydroxyindole acetaldehyde dehydrogenase; rxn849_p): H2O + NAD + 5-Hydroxyindoleacetaldehyde = NADH + 2 H+ + 5-Hydroxyindoleacetate
- VMH 5HOXINDACTOXm: Water + Nicotinamide adenine dinucleotide + (5-hydroxyindol-3-yl)acetaldehyde => 2 h + Nicotinamide adenine dinucleotide - reduced + 5-Hydroxyindoleacetate
- VMH r0758: Water + Nicotinamide adenine dinucleotide + (5-hydroxyindol-3-yl)acetaldehyde => 2 h + Nicotinamide adenine dinucleotide - reduced + 5-Hydroxyindoleacetate
